MNXR133501: reaction in the MetaNetX namespace

Reaction: 3'-AMP (MNXM1102173) + cytosine (MNXM761) = Adenylyl-3',5'-cytidine (MNXM164502)
Not balanced or not checked.
EC numbers: 3.1.27.3 (Transferred entry: 4.6.1.24)

The same reaction in each source database:
- SABIO-RK 7822: Adenylyl-3',5'-cytidine = Cytosine + Adenosine 3'-phosphate
